KIFAP3: innate immunity interactions
Curated in InnateDB. Organism: Homo sapiens.

Phosphorylation of KIFAP3 by DUSP26 (dephosphorylation reaction; DUSP26 as enzyme, KIFAP3 as enzyme target). phosphatase assay, PMID 19043453